Candidate Homo sapiens genes, from OCR of the figure and alias matching: DNMT1, BRD4, TERT, RASGRP3, FOXP3, PTEN, SMAD2, SMAD3, SMAD4, SMAD6, SMAD7, NOX4, NACA, LRP6, LRP5, HMGB1, CTNNB1, MIR875, TSHR
Candidate Mus musculus genes, from OCR of the figure and alias matching: ras, Dnmt1, Brd4, Tert, Rasgrp3, Foxp3, Pten, Smad2, Smad3, Smad4, Smad6, Smad7, Nox4, Naca, di, Lrp6, Lrp5, Hmgb1, Ctnnb1, Tshr

Caption: Comprehensive molecular mechanisms related to RAI refractoriness in differentiated thyroid cancer. Abbreviations: 4E-BP: 4E-binding protein; Ac: acetylation; BRD4: bromodomain-containing protein; DNMT1: DNA methyltransferase 1; ERRɣ: estrogen-related receptor ɣ; FoxP3: forkhead transcription factor 3; HDAC: histone deacetylase; HMGB1: high mobility group box 1; IκB: inhibitory κB; LXRß: liver X receptor ß; TERT: telomerase reverse transcriptase; TSHR: TSH receptor; miR: microRNA; mTORC1: mTOR complex 1; mTORC2: mTOR complex 2; P: phosphorylation. NECD: notch extracellular domain; NICD: notch intracellular domain; NOX4: NADPH oxidase 4; P: phosphorylation; PBF: pituitary tumor-transforming gene 1 (PTTG1)-binding factor; PTEN: phosphatase and tensin homolog; RAR: retinoic acid receptor; PPARɣ: peroxisome proliferator-activated receptor ɣ; ROS: reactive oxygen species; RAR: retinoic acid receptor; RXR: retinoid X receptor; TERT: telomerase reverse transcriptase; Ub: ubiquitination. Image was created with BioRender.com.
Paper: Molecular mechanisms of radioactive iodine refractoriness in differentiated thyroid cancer: Impaired sodium iodide symporter (NIS) expression owing to altered signaling pathway activity and intracellular localization of NIS. Ji Min Oh, et al. Theranostics. 2021;11(13):6251-6277. PMC8120202, F5
Pathway figure: Molecular mechanisms of radioactive iodine refractoriness in differentiated thyroid cancer: Impaired sodium iodide symporter (NIS) expression owing to altered signaling pathway activity and intracellular localization of NIS
